A drug

## Properties
  Source: Crocus sativus
  Component: Crocin, Picrocrocin, Safranal, Campesterol, Stigmasterol, beta-Sitosterol, Ursolic acid, Oleanolic acid, Palmitic acid, Palmitoleic acid, Oleic acid, Linoleic acid, Linolenic acid, trans-Crocetin (beta-D-glucosyl) (beta-D-gentibiosyl) ester, alpha-Carotene, beta-Carotene, gamma-Carotene

## Efficacy
  Analgesic, Emmenagogue, Sedative

The drug described above: Saffron (JP18)
KEGG drug D01030
Also called: Saffron (TN)

## Classification
  Therapeutic category of drugs in Japan > 5  Crude drugs and Chinese medicine formulations > 51  Crude drugs > 510  Crude drugs > 5100  Crude drugs
  Classification of Japanese OTC drugs > Drugs for women > 49 Drugs for women's health
  Risk category of Japanese OTC drugs > Third-class OTC drugs > Crude drugs > Saffron
  Crude drugs > Monocot plants > Iridaceae (iris family)
  Drugs listed in the Japanese Pharmacopoeia > Crude drugs

## Comment
  Iridaceae (Iris family) Saffron chapiter
  Major component: Crocin
  Therapeutic category: 5100
  Product: D01030<JP>

## Cross-references
  PubChem: 7848093
